Pathway figure: Heat Shock Proteins and Their Role in Pregnancy: Redefining the Function of “Old Rum in a New Bottle”
Paper: Heat Shock Proteins and Their Role in Pregnancy: Redefining the Function of “Old Rum in a New Bottle”. Babban Jee, et al. Front Cell Dev Biol. 2021;9:648463. PMC8116900, F1

Caption: Schematic representation showing the flow of information through the cellular signaling pathway. HSPs form a critical hub of this cellular communication channel integrating the external information with the nuclear circuitry to modulate gene expression in response to a physiological demand.
